Automatic matches of the figure's words to Homo sapiens gene names (unchecked): AKT2, NOTCH4, CDK1, AKT1, AKT3, NOTCH3, CDK10, CDKL1, YWHAQ, CDKL4, CD4, CDK2, NOTCH1, NOTCH2, CDKL2, CDK5, CDK11B, CDK3, GAPDH, CDK13, CDK9, CDK19, CDK20, CDK4, CTNNB1, MYC, CDKL3, MAPK3, ETS1, CDK8, MAPK1, CDK11A, POLD1, CDK16, CDKL5, NKX2-1, CDK17, TRRAP, CDK15, CDK12, CDK6, XIAP, CDK14, CDK7, WEE1, PCNA, CDK18

Paper: Proteomics, pathway array and signaling network-based medicine in cancer. David Y Zhang, et al. Cell Div. 2009;4:20-20. PMC2780394
